MNXR175338: caldesmon-phosphatase

Reaction: Caldesmon (MNXM16501) + phosphate (MNXM9) = Phosphorylated-Caldesmon-Proteins (MNXM732433) + H2O (WATER)
Not balanced or not checked.
EC numbers: 3.1.3.55 (caldesmon-phosphatase)

The same reaction in each source database:
- ModelSEED rxn19249 (caldesmon-phosphatase; CALDESMON-PHOSPHATASE-RXN.c; SMP-I; caldesmon-phosphate phosphohydrolase; smooth muscle caldesmon phosphatase): H2O + Phosphorylated-Caldesmon-Proteins = Phosphate + Caldesmon-Proteins
